alpha-D-Mannosyl-1,3-(R1)-beta-D-mannosyl-R2
KEGG compound C04614
Also called: 3-(alpha-D-Mannosyl)-beta-D-mannosyl-R

Properties:
* Formula: C12H21O11R

Cross-references:
* PubChem: 7205
* ChEBI: 10263
